MAPK3 (Homo sapiens): relations recorded in INOH
Pathway Commons derived these pairs by rule from the database's reactions. Any PMIDs belong to those reactions, and may not test the pair. Where INOH names a whole class, such as kinases, every member is listed, tested or not.

MAPK3 changes the state of AKT1 [PMID 13678960, 15996891, 16303314]; AKT2 [PMID 13678960, 15996891, 16303314]; AKT3 [PMID 13678960, 15996891, 16303314].
MAPK3 controls phosphorylation of AKT1 [PMID 15996891, 16303314]; AKT2 [PMID 15996891, 16303314]; AKT3 [PMID 15996891, 16303314].